Mifepristone
organism not stated, Comparative Toxicogenomics Database, MeSH D015735

Mifepristone results in decreased activity of protein:
- NR3C1 (PMID 11958592)
- PPARA (PMID 14751809)

Interactions in context:
- Mifepristone binds to and results in decreased activity of AR protein (PMID 17189428)
- Mifepristone inhibits the reaction [Metribolone promotes the reaction [AR protein binds to AR protein]] (PMID 22172556)
- Mifepristone inhibits the reaction [Dexamethasone inhibits the reaction [Methylcholanthrene results in increased expression of CYP1A1 mRNA]] (PMID 24091107)
- Mifepristone inhibits the reaction [Dexamethasone promotes the reaction [[Diethylhexyl Phthalate co-treated with NR1I2 protein] results in increased expression of CYP3A4 mRNA]] (PMID 18332045)
- Mifepristone inhibits the reaction [Dexamethasone promotes the reaction [[mono-(2-ethylhexyl)phthalate co-treated with NR1I2 protein] results in increased expression of CYP3A4 mRNA]] (PMID 18332045)
- Mifepristone binds to and affects the activity of NR3C1 protein (PMID 17509631)
- Mifepristone binds to and results in decreased activity of NR3C1 protein (PMID 11698066, 12605714, 15014116)
- Mifepristone inhibits the reaction [Dexamethasone results in increased activity of NR3C1 protein] (PMID 26018136)
- Mifepristone binds to and results in decreased activity of PGR protein (PMID 14764805, 15797250, 16045524)

Effects on cell and tissue processes:
- Mifepristone results in decreased cell population proliferation, in Mammary Glands, Animal (PMID 20535544)
- Mifepristone inhibits the reaction [AGT protein alternative form results in increased regulation of blood pressure], in Blood Vessels (PMID 3692572)
- Mifepristone inhibits the reaction [RU 26988 promotes the reaction [AGT protein alternative form results in increased regulation of blood pressure]], in Blood Vessels (PMID 3692572)
- Mifepristone inhibits the reaction [RU 26988 promotes the reaction [AVP protein alternative form results in increased regulation of blood pressure]], in Blood Vessels (PMID 3692572)
